Organism: Homo sapiens

Regulation collected from pathway and interaction resources:
1. AR (Androgen receptor) regulates transcription of [this gene product] [HTRIdb; PMID 20610535]
2. FOXP3 (Forkhead box protein P3) regulates transcription of [this gene product] [HTRIdb; PMID 20554955]
3. Binding partners, no direction known: CRK [DOMINO, SPIKE; PMID 17474147]

Intercellular roles and location: intracellular

Target: MYO18B
Identifier: Q8IUG5
Protein name: Unconventional myosin-XVIIIb